EC 5.4.99.11: isomaltulose synthase (BRENDA) (part 2 of 4)
Reaction: sucrose = 6-O-alpha-D-glucopyranosyl-D-fructofuranose

Protein in Paraburkholderia acidicola: MX-45 [Nagai 1994]; stain MX-45 [Ravaud 2005]; studied in [Ravaud 2007]; mutB (Q2PS28) [Watzlawick 2009, Hamerli 2011, Mu 2014]
Natural substrates and products in Paraburkholderia acidicola: the isomaltulose-producing enzyme from Pseudomonas mesoacidophila MX-45 shows the main product trehalulose. It is also named alpha-glucosyltransferase and is renamed trehalulose synthase [Mu 2014]; sucrose <=> 6-O-alpha-D-Glucopyranosyl-D-fructofuranose [Mu 2014]
Substrates and products in Paraburkholderia acidicola: sucrose -> 6-O-alpha-D-Glucopyranosyl-D-fructofuranose (product: isomaltulose + trehalulose. The ratio of trehalulose to isomaltulose increases at lower reaction temperatures. The optimal conditions for trehalulose production are pH 5.5-6.5 at 20 C) [Nagai 1994]; sucrose -> 6-O-alpha-D-Glucopyranosyl-D-fructofuranose [Ravaud 2005]; sucrose <=> isomaltulose + trehalulose + D-glucose (MutB catalyzes the isomerization of sucrose to mainly trehalulose (1-O-alpha-D-glucopyranosyl-beta-D-fructose)) [Watzlawick 2009]; the enzyme catalyzes the enzymatic rearrangement of the alpha-1,2 linkage between glucose and fructose to an alpha-1,6 linkage (producing isomaltulose) or alpha-1,4 linkage (producing trehalulose). In addition, the enzyme hydrolyzes sucrose to produce small amounts of glucose and fructose monosaccharides [Mu 2014]
Inhibitors (-) in Paraburkholderia acidicola: 1,10-phenanthroline [Nagai 1994]; Ag+ [Nagai 1994]; Fe3+ [Nagai 1994]; glucono-1,5-lactone [Nagai 1994]; glucose [Nagai 1994]; Hg2+ [Nagai 1994]; lactose [Nagai 1994]; Mg2+ [Nagai 1994]; Pb2+ [Nagai 1994]; Tris(hydroxymethyl)aminomethane [Nagai 1994]; castanospermine (competitive, crystal structure in complex with enzyme) [Ravaud 2007]; deoxynojirimycin (competitive, crystal structure in complex with enzyme) [Ravaud 2007]; not inhibitory: acarbose [Ravaud 2007]; Tris(hydroxymethyl)aminomethane (competitive, crystal structure in complex with enzyme) [Ravaud 2007]
Ki in Paraburkholderia acidicola: 0.015 mM for castanospermine [Ravaud 2007]; 0.04 mM for deoxynojirimycin [Ravaud 2007]
KM in Paraburkholderia acidicola: 0.0192 mM for sucrose [Nagai 1994]; 30 mM for Trehalulose (wild type enzyme) [Watzlawick 2009]; 30 mM for isomaltulose (wild type enzyme) [Watzlawick 2009]; 40 mM for isomaltulose (mutant enzyme R311C) [Watzlawick 2009]; 43 mM for D-glucose (mutant enzyme R311C) [Watzlawick 2009]; 79 mM for Trehalulose (mutant enzyme R311C) [Watzlawick 2009]; 100 mM for D-glucose (mutant enzyme D442N) [Watzlawick 2009]; 185 mM for Trehalulose (mutant enzyme D442N) [Watzlawick 2009]; 240 mM for D-glucose (wild type enzyme) [Watzlawick 2009]; 500 mM for isomaltulose (mutant enzyme D442N) [Watzlawick 2009]; 0.0192 mM for sucrose (pH not specified in the publication, 20°C, native enzyme) [Mu 2014]; 0.03 mM for sucrose (pH and temperature not specified in the publication, recombinant enzyme) [Mu 2014]
kcat in Paraburkholderia acidicola: 1.7 s-1 for isomaltulose (mutant enzyme R311C) [Watzlawick 2009]; 11.5 s-1 for Trehalulose (mutant enzyme R311C) [Watzlawick 2009]; 15 s-1 for D-glucose (wild type enzyme) [Watzlawick 2009]; 32.5 s-1 for D-glucose (mutant enzyme R311C) [Watzlawick 2009]; 44 s-1 for D-glucose (mutant enzyme D442N) [Watzlawick 2009]; 241 s-1 for Trehalulose (mutant enzyme D442N) [Watzlawick 2009]; 258 s-1 for isomaltulose (wild type enzyme) [Watzlawick 2009]; 1144 s-1 for Trehalulose (wild type enzyme) [Watzlawick 2009]; 1947 s-1 for isomaltulose (mutant enzyme D442N) [Watzlawick 2009]
kcat/KM in Paraburkholderia acidicola: 0.042 mM-1 s-1 for isomaltulose (mutant enzyme R311C) [Watzlawick 2009]; 0.06 mM-1 s-1 for D-glucose (wild type enzyme) [Watzlawick 2009]; 0.15 mM-1 s-1 for Trehalulose (mutant enzyme R311C) [Watzlawick 2009]; 0.44 mM-1 s-1 for D-glucose (mutant enzyme D442N) [Watzlawick 2009]; 0.76 mM-1 s-1 for D-glucose (mutant enzyme R311C) [Watzlawick 2009]; 1.3 mM-1 s-1 for Trehalulose (mutant enzyme D442N) [Watzlawick 2009]; 3.9 mM-1 s-1 for isomaltulose (mutant enzyme D442N) [Watzlawick 2009]; 8.6 mM-1 s-1 for isomaltulose (wild type enzyme) [Watzlawick 2009]; 36 mM-1 s-1 for Trehalulose (wild type enzyme) [Watzlawick 2009]; 36 mM-1 s-1 for sucrose (pH and temperature not specified in the publication, recombinant enzyme) [Mu 2014]
Specific activity in Paraburkholderia acidicola: 900 µmol/min/mg (pH 5.5, 25°C) [Ravaud 2005]; 13.98 µmol/min/mg (substrate sucrose, pH not specified in the publication, 20°C, native enzyme) [Mu 2014]; 900 µmol/min/mg (substrate sucrose, pH and temperature not specified in the publication, recombinant enzyme) [Mu 2014]
Function in Paraburkholderia acidicola: physiological function (physiological functions of isomaltulose and biochemical properties of sucrose isomerases, as well as biological isomaltulose production from sucrose using sucrose isomerase, overview) [Mu 2014]
Localisation in Paraburkholderia acidicola: periplasm [Watzlawick 2009]
Variants in Paraburkholderia acidicola: D442N (the mutant favors the transfer reaction with an isomer preference for isomaltulose) [Watzlawick 2009]; R311C (the mutant demonstrates higher catalytic efficiency for D-glucose production over trehalulose production) [Watzlawick 2009]; D200A (enzyme mutant structure analysis) [Mu 2014]; E254Q (enzyme mutant structure analysis) [Mu 2014]
Subunits in Paraburkholderia acidicola: x * 63000, SDS-PAGE [Nagai 1994]; x * 64000, SDS-PAGE and calculated [Ravaud 2005]; x * 64300, recombinant enzyme, x * 63000, native enzyme [Mu 2014]
Molecular weight in Paraburkholderia acidicola: 63000 Da (x * 63000, SDS-PAGE) [Nagai 1994]; 64000 Da (x * 64000, SDS-PAGE and calculated) [Ravaud 2005]; 55000 Da (SDS-PAGE) [Watzlawick 2009]; 63750 Da (MALDI-TOF mass spectrometry) [Watzlawick 2009]; 64290 Da (mature MutB, calculated from amino acid sequence) [Watzlawick 2009]
pH optimum in Paraburkholderia acidicola: 5.8 [Nagai 1994]
pH range in Paraburkholderia acidicola: 4.2-7.8 (pH 4.2: about 30% of maximal activity, pH 7.8: about 50% of maximal activity) [Nagai 1994]
Temperature optimum in Paraburkholderia acidicola: the ratio of trehalulose to isomaltulose increases at lower temperatures. The optimum for trehalulose production is 20°C [Nagai 1994]; 40 °C [Nagai 1994]; 20 °C (native enzyme) [Mu 2014]
Temperature range in Paraburkholderia acidicola: 20-60 °C (20°C: about 50% of maximal activity, 40°C: about 40% of maximal activity) [Nagai 1994]
pI in Paraburkholderia acidicola: 5.4 (native enzyme) [Mu 2014]
pH stability in Paraburkholderia acidicola: 5.1-6.7 (highest stability) [Nagai 1994]
Thermal stability in Paraburkholderia acidicola: 40 °C (1 h, pH 5.6, stable up to) [Nagai 1994]; 50 °C (1 h, pH 5.6, about 20% loss of activity) [Nagai 1994]; 60 °C (1 h, pH 5.6, about 60% loss of activity) [Nagai 1994]
Crystal structure in Paraburkholderia acidicola: expression in Escherichia coli [Ravaud 2005]; wild-type in native state and in complex with competitive inhibitors Tris, deoxynojirimycin, and castanospermine, and inactive mutants D200A, and E254Q, in complex with D-glucose and sucrose [Ravaud 2007]; crystal structure determinations of native enzyme and enzyme mutants D200A and E254Q, PDB IDs 1ZJB, 2PWH, 1ZJA, 2PWD, 2PWG, 2PWF, and 2PWE, interacting compounds are Ca2+, sucrose, D-glucose, tromethamine, Tris, 1-deoxynojirimycin, and castanospermine [Mu 2014]
Cloning in Paraburkholderia acidicola: expression in Escherichia coli [Ravaud 2005]; expressed in Escherichia coli JM109 cells [Watzlawick 2009]; expressed in sugarcane (Saccharum sp.) cultivar Q117 embryogenic callus [Hamerli 2011]
Purification in Paraburkholderia acidicola: expression in Escherichia coli [Ravaud 2005]
Application in Paraburkholderia acidicola: in contrast to sucrose, isomaltulose is scarcely fermented by oral microbes and effectively inhibits the formation of water-insoluble glucans, showing that it is particularly suitable as a noncariogenic sucrose replacement [Mu 2014]; synthesis (isomaltulose (alpha-D-glucopyranosyl-1,6-D fructofuranose) is a carbohydrate used as ideal sucrose substitute. Sucrose isomerase is widely used in industries for the production of isomaltulose. The enzyme catalyzes the isomerization of sucrose into isomaltulose and trehalulose and may hydrolyze sucrose to produce small amounts of glucose and fructose) [Mu 2014]
Names used in Paraburkholderia acidicola: MutB [Watzlawick 2009]; sucrose isomerase [Watzlawick 2009, Mu 2014]; Trehalulose synthase [Watzlawick 2009, Hamerli 2011, Mu 2014]; Sucrose alpha-glucosyltransferase [Mu 2014]

Protein in Klebsiella sp.: studied in [Li 2003, Zhang 2002, Zhang 2003a]
Substrates and products in Klebsiella sp.: sucrose -> alpha-D-glucopyranosyl-1,6-D-fructofuranose + alpha-D-glucopyranosyl-1,1-D-fructofuranose (product: the major product is alpha-D-glucopyranosyl-1,6-D-fructofuranose, small amounts of alpha-D-glucopyranosyl-1,1-D-fructofuranose) [Zhang 2002]; sucrose -> alpha-D-glucopyranosyl-1,6-D-fructofuranose + alpha-D-glucopyranosyl-1,1-D-fructofuranose (product: wild-type enzyme: 82.8% alpha-D-glucopyranosyl-1,6-D-fructofuranose and 12.1% alpha-D-glucopyranosyl-1,1-D-fructofuranose) [Zhang 2003a]
Metals and ions in Klebsiella sp.: Mg2+ (enhances activity) [Zhang 2002]; Mn2+ (enhances activity) [Zhang 2002]
Inhibitors (-) in Klebsiella sp.: CuSO3 (14% inhibition at 1 mM, 23% inhibition at 5 mM) [Zhang 2002]; EDTA (36% inhibition at 3 mM, 70% inhibition at 15 mM) [Zhang 2002]; Fe3+ (5 mM FeCl3, complete inactivation) [Zhang 2002]; FeCl2 (25% inhibition at 1 mM, 51% inhibition at 5 mM) [Zhang 2002]; Hg2+ (1 mM HgCl2, complete inactivation) [Zhang 2002]; SDS (3 mM, complete inactivation) [Zhang 2002]
KM in Klebsiella sp.: 54.6 mM for sucrose (pH 6.0, 35°C) [Zhang 2002]; 44 mM for sucrose (mutant enzyme R325D, pH 6.0, 35°C) [Zhang 2003a]; 49.1 mM for sucrose (mutant enzyme R325L, pH 6.0, 35°C) [Zhang 2003a]; 54.3 mM for sucrose (wild-type enzyme, pH 6.0, 35°C) [Zhang 2003a]; 89.9 mM for sucrose (mutant enzyme D327N, pH 6.0, 35°C) [Zhang 2003a]; 108.9 mM for sucrose (mutant enzyme R328D, pH 6.0, 35°C) [Zhang 2003a]; 121.7 mM for sucrose (mutant enzyme D327R, pH 6.0, 35°C) [Zhang 2003a]; 157.7 mM for sucrose (mutant enzyme R329N, pH 6.0, 35°C) [Zhang 2003a]; 195.5 mM for sucrose (mutant enzyme R328L, pH 6.0, 35°C) [Zhang 2003a]
kcat in Klebsiella sp.: 720 s-1 for sucrose (mutant enzyme R325D and R325L, pH 6.0, 35°C) [Zhang 2003a]; 876 s-1 for sucrose (mutant enzyme R328D, pH 6.0, 35°C) [Zhang 2003a]; 2070 s-1 for sucrose (mutant enzyme R328L, pH 6.0, 35°C) [Zhang 2003a]; 4260 s-1 for sucrose (mutant enzyme D327R, pH 6.0, 35°C) [Zhang 2003a]; 7368 s-1 for sucrose (mutant enzyme D327N, pH 6.0, 35°C) [Zhang 2003a]; 7370 s-1 for sucrose (mutant enzyme D327N, pH 6.0, 35°C) [Zhang 2003a]; 8898 s-1 for sucrose (mutant enzyme D329L, pH 6.0, 35°C) [Zhang 2003a]; 8900 s-1 for sucrose (mutant enzyme D329L, pH 6.0, 35°C) [Zhang 2003a]; 10400 s-1 for sucrose (wild-type enzyme, pH 6.0, 35°C) [Zhang 2003a]; 10430 s-1 for sucrose (wild-type enzyme, pH 6.0, 35°C) [Zhang 2003a]
Variants in Klebsiella sp.: E498P (temperature-optimum is 40°C compared to 35°C for the wild-type enzyme, maximal specific activity increases by 7%. Half-life at 50°C is 9.45 min compared to 1.81 min for wild-type enzyme. Mutation slightly increases the ratio of turnover number to KM-value. Percent content of monosaccharide decreases from 5.9% of the wild-type enzyme to 3.4%) [Zhang 2002]; E498P/R310P (temperature-optimum is 45°C compared to 35°C for the wild-type enzyme, maximal specific activity increases by 16%. Half-life is 13.61 min compared to 1.81 min for wild-type enzyme. Mutation slightly increases the ratio of turnover number to KM-value. Percent content of monosaccharide decreases from 5.9% of the wild-type enzyme to 3.3%) [Zhang 2002]; D327N (turnover number for sucrose: 1.4fold decrease, KM-value for sucrose: 1.65fold increase, alpha-D-glucopyranosyl-1,6-D-fructofuranose content: 43.7% decrease, alpha-D-glucopyranosyl-1,1-D-fructofuranose content: 41.0% increase) [Zhang 2003a]; D327R (turnover number for sucrose: 2.45fold decrease, KM-value for sucrose: 2.2fold increase, alpha-D-glucopyranosyl-1,6-D-fructofuranose content: 26.5% decrease, alpha-D-glucopyranosyl-1,1-D-fructofuranose content: 17.7% increase) [Zhang 2003a]; D329N (turnover number for sucrose: 1.17fold decrease, KM-value for sucrose: 2.9fold increase, alpha-D-glucopyranosyl-1,6-D-fructofuranose content: 52.4% decrease, alpha-D-glucopyranosyl-1,1-D-fructofuranose content: 54.7% increase) [Zhang 2003a]; R325D (turnover number for sucrose: 14.5fold decrease, KM-value for sucrose: 1.2fold decrease, alpha-D-glucopyranosyl-1,6-D-fructofuranose content: 67% decrease, alpha-D-glucopyranosyl-1,1-D-fructofuranose content: 43.6% increase) [Zhang 2003a]; R325L (turnover number for sucrose: 14.5fold decrease, KM-value for sucrose: 1.1fold decrease, alpha-D-glucopyranosyl-1,6-D-fructofuranose content: 54.3% decrease, alpha-D-glucopyranosyl-1,1-D-fructofuranose content: 31.3% increase) [Zhang 2003a]; R328D (turnover number for sucrose: 11.9fold decrease, KM-value for sucrose: 2fold increase, alpha-D-glucopyranosyl-1,6-D-fructofuranose content: 65.6% decrease, alpha-D-glucopyranosyl-1,1-D-fructofuranose content: 61.2% increase) [Zhang 2003a]; R328L (turnover number for sucrose: 14.5fold decrease, KM-value for sucrose: 5fold increase, alpha-D-glucopyranosyl-1,6-D-fructofuranose content: 51.9% decrease, alpha-D-glucopyranosyl-1,1-D-fructofuranose content: 50.3% increase) [Zhang 2003a]
pH optimum in Klebsiella sp.: 6 [Zhang 2002]
Temperature optimum in Klebsiella sp.: 35 °C (wild-type enzyme) [Zhang 2002]; 40 °C (mutant enzyme E498P) [Zhang 2002]; 45 °C (mutant enzyme E498P/R310P) [Zhang 2002]
Thermal stability in Klebsiella sp.: 50 °C (half-life of wild-type enzyme: 1.81 min, half-life of mutant enzymes E498P is 9.45 min, half-life of mutant enzyme E498P/R310P is 13.61 min) [Zhang 2002]
Crystal structure in Klebsiella sp.: hanging-drop vapour-diffusion method at 295 K [Li 2003]
Names used in Klebsiella sp.: PalI [Zhang 2002, Zhang 2003a]; isomaltulose synthase [Zhang 2003a]
Organism in Klebsiella sp.: LX3 [Li 2003]

Protein in Enterobacter sp. FMB-1: esi (B5ABD8) [Cha 2009, Mu 2014, Jung 2017]
Natural substrates and products in Enterobacter sp. FMB-1: sucrose <=> 6-O-alpha-D-Glucopyranosyl-D-fructofuranose [Mu 2014, Jung 2017]
Substrates and products in Enterobacter sp. FMB-1: sucrose -> isomaltulose + trehalulose (product: the product ratio is 78% isomaltulose and 22% trehalulose) [Cha 2009]; the enzyme catalyzes the enzymatic rearrangement of the alpha-1,2 linkage between glucose and fructose to an alpha-1,6 linkage (producing isomaltulose) or alpha-1,4 linkage (producing trehalulose). In addition, the enzyme hydrolyzes sucrose to produce small amounts of glucose and fructose monosaccharides [Mu 2014]; 4-nitrophenyl alpha-D-glucoside -> ? (enzyme chimeric mutant AZF3) [Jung 2017]; isomaltulose <=> sucrose (enzyme chimeric mutant AZF3) [Jung 2017]; enzyme substrate specificity, overview. No activity with methyl alpha-D-glucoside, trehalose, nigerose, maltose, isomaltotriose, and panose, and poor activity with kojibiose and isomaltose. The sucrose is converted into isomaltose, isomatulose and trehalulose, as well as the hydrolysis products glucose and fructose by enzyme mutant AZF3, while wild-type AZOG only produces glucose and fructose [Jung 2017]; sucrose <=> 6-O-alpha-D-Glucopyranosyl-D-fructofuranose (enzyme chimeric mutant AZF3) [Jung 2017]; turanose -> ? (enzyme chimeric mutant AZF3) [Jung 2017]
Metals and ions in Enterobacter sp. FMB-1: Co2+ (115% relative activity at 5 mM) [Cha 2009]; EDTA (119% relative activity at 5 mM) [Cha 2009]; Fe2+ (126% relative activity at 5 mM) [Cha 2009]; Mn2+ (164% relative activity at 5 mM) [Cha 2009]
Inhibitors (-) in Enterobacter sp. FMB-1: Ca2+ (91% residual activity at 5 mM) [Cha 2009]; Mg2+ (98% residual activity at 5 mM) [Cha 2009]; Zn2+ (96% residual activity at 5 mM) [Cha 2009]
KM in Enterobacter sp. FMB-1: 0.049 mM for sucrose (pH not specified in the publication, 50°C, recombinant enzyme) [Mu 2014]
Specific activity in Enterobacter sp. FMB-1: 0.04 µmol/min/mg (recombinant mutant AZF3, pH 6.0, 35°C, substrate isomaltulose) [Jung 2017]; 0.06 µmol/min/mg (recombinant mutant AZF3, pH 6.0, 35°C, substrate turanose) [Jung 2017]; 0.22 µmol/min/mg (recombinant mutant AZF3, pH 6.0, 35°C, substrate sucrose) [Jung 2017]; 1.03 µmol/min/mg (recombinant mutant AZF3, pH 6.0, 35°C, substrate 4-nitrophenyl alpha-D-trehalose) [Jung 2017]
Function in Enterobacter sp. FMB-1: physiological function (physiological functions of isomaltulose and biochemical properties of sucrose isomerases, as well as biological isomaltulose production from sucrose using sucrose isomerase, overview) [Mu 2014]
Variants in Enterobacter sp. FMB-1: construction of chimeric mutant enzymes AZF3 and AZF5 from sucrose isomerase SIase from Enterobacter sp. strain FMB-1 and AZOG of Azotobacter vinelanddii. Mutant AZF3 has the N-terminal region of Enterobacter SIase and C-terminal region of AZOG, while mutant AZF5 contains the N-terminal region of AZOG and C-terminal region of Bacillus halodurans SIase. Gene Avin_08330 encodes the putative sucrose isomerase AZOG in the nitrogen-fixing bacterium Azotobacter vinelandii. The enzyme is a type of pseudo-sucrose isomerase harboring the RLDRD motif, a sucrose isomerase-specific region in 329-333. Neither sucrose isomerization nor hydrolysis activities are observed in recombinant AZOG. Determination of transglycosylation activity, overview. Mutant AZF3 shows altered substrate specificity and reduced activity compared to the wild-type enzyme AZOG. The sucrose is converted into isomaltose, isomatulose and trehalulose, as well as the hydrolysis products glucose and fructose by mutant AZF3, while wild-type AZOG only produces glucose and fructose [Jung 2017]
Subunits in Enterobacter sp. FMB-1: x * 70000, recombinant enzyme [Mu 2014]
Molecular weight in Enterobacter sp. FMB-1: 70000 Da (SDS-PAGE) [Cha 2009]; 70180 Da (calculated from amino acid sequence) [Cha 2009]
pH optimum in Enterobacter sp. FMB-1: 5-6 [Cha 2009]; 6 (assay at) [Jung 2017]
Temperature optimum in Enterobacter sp. FMB-1: 50 °C [Cha 2009]; 50 °C (recombinant enzyme) [Mu 2014]; 35 °C (assay at) [Jung 2017]
pI in Enterobacter sp. FMB-1: 6 (calculated from amino acid sequence) [Cha 2009]; 6.02 (recombinant enzyme) [Mu 2014]
pH stability in Enterobacter sp. FMB-1: 5-6 (the enzymatic activity is significantly lower outside the optimal pH range of 5.0-6.0 implying that the enzyme is very sensitive to pH) [Cha 2009]
Thermal stability in Enterobacter sp. FMB-1: 20-70 °C (about 50% activity at 20°C, about 80% activity at 30°C, 100% activity at 40-50°C, about 20% activity at 55°C, complete loss of activity at 60-70°C) [Cha 2009]
Cloning in Enterobacter sp. FMB-1: expressed in Escherichia coli BL21(DE3) cells [Cha 2009]; recombinant enzyme expression [Mu 2014]; gene esi, sequence comparisons and phylogenetic tree, recombinant expression chimeric mutants AZF3 and AZF5 in Escherichia coli strain BL21(DE3) [Jung 2017]
Purification in Enterobacter sp. FMB-1: Ni-NTA column chromatography, gel filtration [Cha 2009]
Application in Enterobacter sp. FMB-1: in contrast to sucrose, isomaltulose is scarcely fermented by oral microbes and effectively inhibits the formation of water-insoluble glucans, showing that it is particularly suitable as a noncariogenic sucrose replacement [Mu 2014]; synthesis (isomaltulose (alpha-D-glucopyranosyl-1,6-D fructofuranose) is a carbohydrate used as ideal sucrose substitute. Sucrose isomerase is widely used in industries for the production of isomaltulose. The enzyme catalyzes the isomerization of sucrose into isomaltulose and trehalulose and may hydrolyze sucrose to produce small amounts of glucose and fructose) [Mu 2014]
Names used in Enterobacter sp. FMB-1: isomaltulose synthase [Cha 2009]; SIase [Cha 2009, Jung 2017]; sucrose isomerase [Cha 2009, Mu 2014, Jung 2017]; Sucrose alpha-glucosyltransferase [Mu 2014]; Trehalulose synthase [Mu 2014]; esi [Jung 2017]; Pall [Jung 2017]

Protein in Pantoea dispersa: Q6XNK6 [Wu 2005, Mu 2014, Li 2017]; stimulation of enzyme by yeast extract and sucrose [Wu 2004]
Natural substrates and products in Pantoea dispersa: sucrose <=> 6-O-alpha-D-Glucopyranosyl-D-fructofuranose [Mu 2014, Li 2017]
Substrates and products in Pantoea dispersa: no apparent reverse reaction producing glucose, fructose, or trehalose, from isomaltulose [Wu 2005]; sucrose => alpha-D-glucopyranosyl-1,6-D-fructofuranose + alpha-D-glucopyranosyl-1,1-D-fructofuranose (product: ratio of alpha-D-glucopyranosyl-1,6-D-fructofuranose to alpha-D-glucopyranosyl-1,1-D-fructofuranose produced is about 22:1 across pH- and temperature-range. Reaction is fast, conversion of 97% of sucrose in assay within 45 min) [Wu 2005]; the enzyme catalyzes the enzymatic rearrangement of the alpha-1,2 linkage between glucose and fructose to an alpha-1,6 linkage (producing isomaltulose) or alpha-1,4 linkage (producing trehalulose). In addition, the enzyme hydrolyzes sucrose to produce small amounts of glucose and fructose monosaccharides [Mu 2014]
KM in Pantoea dispersa: ratio of Kcat/KM-value is 0.000179 per M and s [Wu 2005]; 39.9 mM for sucrose (pH 6.0, 30°C) [Wu 2005]; 0.04 mM for sucrose (recombinant enzyme, pH not specified in the publication, 35°C) [Mu 2014]
kcat/KM in Pantoea dispersa: 17.9 mM-1 s-1 for sucrose (recombinant enzyme, pH not specified in the publication, 35°C) [Mu 2014]
Specific activity in Pantoea dispersa: 562 µmol/min/mg (pH 6.0, 30°C) [Wu 2005]; 562 µmol/min/mg (recombinant enzyme, pH not specified in the publication, 35°C) [Mu 2014]
Function in Pantoea dispersa: physiological function (physiological functions of isomaltulose and biochemical properties of sucrose isomerases, as well as biological isomaltulose production from sucrose using sucrose isomerase, overview) [Mu 2014]
Post-translational modification in Pantoea dispersa: sequence contains a periplasm-targeting leader of 33 amino acids [Wu 2005]
Variants in Pantoea dispersa: cloning of the PdSIase gene into the expression vector pET28a, functional recombinant expression in Yarrowia lipolytica strain CGMCC7326 on the cell surface using the cell wall protein Pir1 as an anchor protein. Selection via a hygromycin B resistance gene as a selection marker, method, overview [Li 2017]
Subunits in Pantoea dispersa: x * 65819, mature gene product, calculated [Wu 2005]; x * 66000, recombinant enzyme expressed in Yarrowia lipolytica, SDS-PAGE [Li 2017]
Molecular weight in Pantoea dispersa: 65819 Da (x * 65819, mature gene product, calculated) [Wu 2005]
pH optimum in Pantoea dispersa: 5 [Wu 2005]; 5-7 (braod optimum of recombinant enzyme) [Li 2017]
pH range in Pantoea dispersa: 4-7 [Wu 2005]; 4.5-8 (activity range of recombinant enzyme, profile overview) [Li 2017]
Temperature optimum in Pantoea dispersa: 30-35 °C [Wu 2005]; 35 °C [Mu 2014]; 30-35 °C (recombinant enzyme) [Li 2017]
Temperature range in Pantoea dispersa: 20-50 °C [Wu 2005]; 20-50 °C (activity range of recombinant enzyme expressed from Escherichia coli, profile overview) [Li 2017]; 20-55 °C (activity range of recombinant enzyme expressed from Yarrowia lipolytica, profile overview) [Li 2017]
pI in Pantoea dispersa: 7 (mature gene product, calculated) [Wu 2005]
pH stability in Pantoea dispersa: 4.5-7 (the yeast strain displaying recombinant enzyme PdSIase is stable throughout relatively broad ranges of pH values and temperatures) [Li 2017]
Thermal stability in Pantoea dispersa: 22 °C (50% glycerol, 60% residual activity after 15 days) [Wu 2005]; 20-40 °C (recombinant enzyme, completely stable at) [Li 2017]; 52 °C (50% activity remaining of recombinant enzyme expressed from Escherichia coli, inactivation at 65°C, profile overview) [Li 2017]; 60 °C (about 50% activity remaining of recombinant enzyme expressed from Yarrowia lipolytica, inactivation at 70°C, profile overview) [Li 2017]
Storage in Pantoea dispersa: -20°C, 50% glycerol, stable for at least 6 months [Wu 2005]; 22°C, 50% glycerol, 60% residual activity after 15 days [Wu 2005]
Cloning in Pantoea dispersa: expression in Escherichia coli, with His-tag [Wu 2005]; recombinant enzyme expression from tac vector [Mu 2014]; cloning of the PdSIase gene into the expression vector pET28a, functional recombinant expression in Yarrowia lipolytica strain CGMCC7326 on the cell surface using the cell wall protein Pir1 as an anchor protein, and recombinant expression of the His-tagged enzyme in Escherichia coli strain BL21(DE3) [Li 2017]
Purification in Pantoea dispersa: recombinant His-tagged enzyme from Escherichia coli strain BL21(DE3) by nickel affinity chromatography and gel filtration [Li 2017]
Application in Pantoea dispersa: synthesis (strain produces isomaltulose with maximum yield of 78-89% of supplied sucrose and 4% contaminating trehalose) [Wu 2004]; in contrast to sucrose, isomaltulose is scarcely fermented by oral microbes and effectively inhibits the formation of water-insoluble glucans, showing that it is particularly suitable as a noncariogenic sucrose replacement [Mu 2014]; synthesis (isomaltulose (alpha-D-glucopyranosyl-1,6-D fructofuranose) is a carbohydrate used as ideal sucrose substitute. Sucrose isomerase is widely used in industries for the production of isomaltulose. The enzyme catalyzes the isomerization of sucrose into isomaltulose and trehalulose and may hydrolyze sucrose to produce small amounts of glucose and fructose) [Mu 2014]
Names used in Pantoea dispersa: Sucrose alpha-glucosyltransferase [Mu 2014]; sucrose isomerase [Mu 2014, Li 2017]; Trehalulose synthase [Mu 2014]; PdSIase [Li 2017]

Protein in Klebsiella pneumoniae: studied in [Aroonnual 2007]; Q4L2Q1 [Mu 2014]
Natural substrates and products in Klebsiella pneumoniae: sucrose <=> 6-O-alpha-D-Glucopyranosyl-D-fructofuranose [Mu 2014]
Substrates and products in Klebsiella pneumoniae: enzyme does not catalyze the formation of any disaccharide from glucose and fructose. No trehalulose is detected when palatinose is the substrate and vice versa [Aroonnual 2007]; sucrose => palatinose + trehalulose + D-glucose + D-fructose (product: at 30°C, 76.8% palatinose, 21.2% trehalulose, 1% each of D-glucose and D-fructose. Percentage of palatinose increases with temperature and reaches a maximum of 79.7% at 40°C) [Aroonnual 2007]; the enzyme catalyzes the enzymatic rearrangement of the alpha-1,2 linkage between glucose and fructose to an alpha-1,6 linkage (producing isomaltulose) or alpha-1,4 linkage (producing trehalulose). In addition, the enzyme hydrolyzes sucrose to produce small amounts of glucose and fructose monosaccharides [Mu 2014]
Inhibitors (-) in Klebsiella pneumoniae: Hg2+ (1 mM, complete inhibition) [Aroonnual 2007]; sodium dodecylsulfate (1 mM, complete inhibition) [Aroonnual 2007]; Ag+ (inactivation) [Mu 2014]; Hg2+ (inactivation) [Mu 2014]
KM in Klebsiella pneumoniae: 42.7 mM for sucrose (pH 6.0, 30°C) [Aroonnual 2007]; 0.0427 mM for sucrose (recombinant enzyme, pH not specified in the publication, 35°C) [Mu 2014]
Specific activity in Klebsiella pneumoniae: 2362 µmol/min/mg (pH 6.0, 30°C) [Aroonnual 2007]; 2362 µmol/min/mg (recombinant enzyme, pH not specified in the publication, 35°C) [Mu 2014]
Function in Klebsiella pneumoniae: physiological function (physiological functions of isomaltulose and biochemical properties of sucrose isomerases, as well as biological isomaltulose production from sucrose using sucrose isomerase, overview) [Mu 2014]
Variants in Klebsiella pneumoniae: D140E (almost complete loss of catalytic activity) [Aroonnual 2007]; D140G (almost complete loss of catalytic activity) [Aroonnual 2007]; D140N (almost complete loss of catalytic activity) [Aroonnual 2007]; D329A (42% of wild-type activity, no change in major products) [Aroonnual 2007]; L326Y (20% of wild-type activity, no change in major products) [Aroonnual 2007]; L326Y/D329A (3.4% of wild-type activity, no change in major products) [Aroonnual 2007]
Subunits in Klebsiella pneumoniae: x * 69980, calculated, x * 67000, SDS-PAGE [Aroonnual 2007]; x * 69980, recombinant enzyme [Mu 2014]
Molecular weight in Klebsiella pneumoniae: 67000 Da (x * 69980, calculated, x * 67000, SDS-PAGE) [Aroonnual 2007]; 69980 Da (x * 69980, calculated, x * 67000, SDS-PAGE) [Aroonnual 2007]
pH optimum in Klebsiella pneumoniae: 6 [Aroonnual 2007]
pH range in Klebsiella pneumoniae: 5 (80% residual activity) [Aroonnual 2007]
Temperature optimum in Klebsiella pneumoniae: 35 °C [Aroonnual 2007]
Temperature range in Klebsiella pneumoniae: 50 °C (25% residual activity) [Aroonnual 2007]
pI in Klebsiella pneumoniae: 5.9 (calculated) [Aroonnual 2007]; 5.89 (recombinant enzyme) [Mu 2014]
pH stability in Klebsiella pneumoniae: 5-8 (1 h, more than 80% residual activity) [Aroonnual 2007]
Thermal stability in Klebsiella pneumoniae: 30 °C (stable for at least 1 h) [Aroonnual 2007]; 50 °C (20 min, loss of 40% of activity) [Aroonnual 2007]
Cloning in Klebsiella pneumoniae: expression in Escherichia coli [Aroonnual 2007]; recombinant enzyme expression [Mu 2014]
Purification in Klebsiella pneumoniae: recombinant protein [Aroonnual 2007]
Application in Klebsiella pneumoniae: in contrast to sucrose, isomaltulose is scarcely fermented by oral microbes and effectively inhibits the formation of water-insoluble glucans, showing that it is particularly suitable as a noncariogenic sucrose replacement [Mu 2014]; synthesis (isomaltulose (alpha-D-glucopyranosyl-1,6-D fructofuranose) is a carbohydrate used as ideal sucrose substitute. Sucrose isomerase is widely used in industries for the production of isomaltulose. The enzyme catalyzes the isomerization of sucrose into isomaltulose and trehalulose and may hydrolyze sucrose to produce small amounts of glucose and fructose) [Mu 2014]
Names used in Klebsiella pneumoniae: Sucrose alpha-glucosyltransferase [Mu 2014]; sucrose isomerase [Mu 2014]; Trehalulose synthase [Mu 2014]

References:
[Nagai 1994] Nagai, Y.; Sugitani, T.; Tsuyuki, K. Characterization of alpha-glucosyltransferase from Pseudomonas mesoacidophila MX-45 (1994), Biosci. Biotechnol. Biochem., 58, 1789-1793.
[Li 2003] Li, N.; Zhang, D.; Zhang, L.H.; Swaminathan, K. Expression, crystallization and preliminary X-ray analysis of isomaltulose synthase (PalI) from Klebsiella sp. LX3 (2003), Acta Crystallogr. Sect. D, 59, 150-151.
[Zhang 2002] Zhang, D.; Li, X.; Zhang, L.H. Isomaltulose synthase from Klebsiella sp. strain LX3: gene cloning and characterization and engineering of thermostability (2002), Appl. Environ. Microbiol., 68, 2676-2682.
[Zhang 2003a] Zhang, D.; Li, N.; Swaminathan, K.; Zhang, L.H. A motif rich in charged residues determines product specificity in isomaltulose synthase (2003), FEBS Lett., 534, 151-155.
[Ravaud 2005] Ravaud, S.; Watzlawick, H.; Haser, R.; Mattes, R.; Aghajari, N. Expression, purification, crystallization and preliminary x-ray crystallographic studies of the trehalulose synthase MutB from Pseudomonas mesoacidophila MX-45 (2005), Acta Crystallogr. Sect. F, F61, 100-103.
[Wu 2005] Wu, L.; Birch, R.G. Characterization of the highly efficient sucrose isomerase from Pantoea dispersa UQ68J and cloning of the sucrose isomerase gene (2005), Appl. Environ. Microbiol., 71, 1581-1590.
[Wu 2004] Wu, L.; Birch, R.G. Characterization of Pantoea dispersa UQ68J: producer of a highly efficient sucrose isomerase for isomaltulose biosynthesis (2004), J. Appl. Microbiol., 97, 93-103.
[Aroonnual 2007] Aroonnual, A.; Nihira, T.; Seki, T.; Panbangred, W. Role of several key residues in the catalytic activity of sucrose isomerase from Klebsiella pneumoniae NK33-98-8 (2007), Enzyme Microb. Technol., 40, 1221-1227.
[Ravaud 2007] Ravaud, S.; Robert, X.; Watzlawick, H.; Haser, R.; Mattes, R.; Aghajari, N. Trehalulose synthase native and carbohydrate complexed structures provide insights into sucrose isomerization (2007), J. Biol. Chem., 282, 28126-28136.
[Watzlawick 2009] Watzlawick, H.; Mattes, R. Gene cloning, protein characterization, and alteration of product selectivity for the trehalulose hydrolase and trehalulose synthase from "Pseudomonas mesoacidophila" MX-45 (2009), Appl. Environ. Microbiol., 75, 7026-7036.
[Cha 2009] Cha, J.; Jung, J.H.; Park, S.E.; Cho, M.H.; Seo, D.H.; Ha, S.J.; Yoon, J.W.; Lee, O.H.; Kim, Y.C.; Park, C.S. Molecular cloning and functional characterization of a sucrose isomerase (isomaltulose synthase) gene from Enterobacter sp. FMB-1 (2009), J. Appl. Microbiol., 107, 1119-1130.
[Hamerli 2011] Hamerli, D.; Birch, R.G. Transgenic expression of trehalulose synthase results in high concentrations of the sucrose isomer trehalulose in mature stems of field-grown sugarcane (2011), Plant Biotechnol. J., 9, 32-37.
[Mu 2014] Mu, W.; Li, W.; Wang, X.; Zhang, T.; Jiang, B. Current studies on sucrose isomerase and biological isomaltulose production using sucrose isomerase (2014), Appl. Microbiol. Biotechnol., 98, 6569-6582 .
[Jung 2017] Jung, J.H.; Kim, M.J.; Jeong, W.S.; Seo, D.H.; Ha, S.J.; Kim, Y.W.; Park, C.S. Characterization of divergent pseudo-sucrose isomerase from Azotobacter vinelandii Deciphering the absence of sucrose isomerase activity (2017), Biochem. Biophys. Res. Commun., 483, 115-121 .
[Li 2017] Li, L.; Wang, H.; Cheng, H.; Deng, Z. Isomaltulose production by yeast surface display of sucrose isomerase from Pantoea dispersa on Yarrowia lipolytica (2017), J. Funct. Foods, 32, 208-217 .